XRCC6: innate immunity interactions
Curated in InnateDB. Organism: Homo sapiens.

- EEB physically associates with XRCC6 (physical association). anti bait coimmunoprecipitation, epithelial cell, prostate gland, PMID 24457600